Published model iRS1563: Amino sugar and nucleotide sugar metabolism
Organism: Zea mays
7 reactions and 13 genes.
The model file names no subsystems; reactions are grouped by the subsystem or pathway that their identifiers have in BiGG, VMH, KEGG or MetaCyc, so a group may be only a fragment of its pathway.

1. chitobiose N-acetylglucosaminohydrolase (R00022_c)
   H2O + Chitobiose → 2 N-Acetyl-D-glucosamine  (cytoplasm)
   Genes: LOC100280412

2. NADH:ferricytochrome-b5 oxidoreductase (R00100_c)
   NADH + H+ + 2 Ferricytochrome b5 → NAD+ + 2 Ferrocytochrome b5  (cytoplasm)
   Genes: AC209206.3_FG

3. UDP-glucose 4,6-hydro-lyase (UDP-4-dehydro-6-deoxy-D-glucose-forming) (R00293_c)
   UDP-glucose ⇌ H2O + UDP-4-dehydro-6-deoxy-D-glucose  (cytoplasm)
   Genes: LOC103646858

4. UTP:N-acetyl-alpha-D-glucosamine-1-phosphate uridylyltransferase (R00416_c)
   UTP + H+ + N-Acetyl-alpha-D-glucosamine 1-phosphate ⇌ Diphosphate + UDP-N-acetyl-D-glucosamine  (cytoplasm)
   Genes: LOC100193614 and LOC100502380

5. UDP-L-arabinose 4-epimerase (R01473_c)
   UDP-L-arabinose ⇌ UDP-D-xylose  (cytoplasm)
   Genes: LOC103646858

6. ATP:L-arabinose 1-phosphotransferase (R01754_c)
   ATP + L-Arabinose ⇌ ADP + 2 H+ + beta-L-Arabinose 1-phosphate  (cytoplasm)
   Genes: LOC100279508 or (LOC100192939 or LOC103650331 or LOC100192939 or AC234160.1_FG003 or LOC103650331 or LOC103650331) or (LOC103630392 or LOC103630392)

7. UDP-6-sulfo-6-deoxyglucose sulfohydrolase (R05775_c)
   UDP-glucose + Sulfite → H2O + UDP-6-sulfoquinovose  (cytoplasm)
   Genes: GRMZM2G140614sndGRMZM2G036650 and LOC100281592 and GRMZM2G036650